Possible Homo sapiens genes, matched automatically to the figure's text: CDH1, CDH17, EGFR, WNT1, WNT5A, WNT6, WNT7A, WNT8A, WNT8B, WNT10B, WNT2B, WNT16, WNT2, WNT3, WNT7B, WNT11, WNT9A, WNT9B, WNT4, WNT10A, WNT5B, WNT3A, HRAS, KRAS, NRAS, NFKB1, NFKB2, REL, RELA, RELB, ARAF, BRAF, RAF1, PIK3CA, PIK3CG, PIK3R3, PIK3R4

Caption: Signaling pathways and cross talk, regulated by E-cadherin. E-cad/β-catenin/Wnt pathway :βcatenin plays a central role as an adaptor protein linking E-cadherin to the actin cytoskeleton in cell‐cell adhesion. It also remains a key component in the Wnt signaling. Under physiological conditions, cytoplasmic β-catenin remains in an inactive state by being bound to the APC/GSK3β/Axin/CK1 degradation complex and undergoes phosphorylation for ubiquitination. Wnt signaling inhibits this degradative process by phosphorylating and inhibiting the GSK3β complex. This raises the critical threshold of β-catenin in the cytoplasm required to translocate into the nucleus. Under permissive conditions which amplify aberrant Wnt signaling such as paracrine factors from tumor environment, cytokines from stromal cells and TNF-α from macrophages, β-catenin translocates into the nucleus and binds to TCF-4/LEF-1 proteins to induce Wnt target genes such as c-Myc, cyclins, MMP. This leads to uncontrolled cell proliferation and growth.– In the absence of E-cadherin, un-sequestered β-catenin released from the membrane-bound cadherin-catenin complex leads to excess cytoplasmic β-catenin. It has been demonstrated that β-catenin uses the same binding interface to engage TCF and E-cadherin ligands and cadherins have a superior binding affinity. There is a suggestion that as E-cad protein is lost there is excess un-sequestered cytoplasmic β-catenin that escapes degradation and enters the nucleus to bind to TCF and activate Wnt pathway. In addition to activating downstream Wnt associated genes, it is also demonstrated nuclear translocation of β-catenin represses PTEN expression. PTEN is a tumor suppressor and a critical regulator of AKT/MTOR pathway. Thus, the carefully balanced Wnt/β-catenin/E-cad functioning is tipped in favor of uncontrolled cell proliferation promoting oncogenesis – (). E-cad/EGFR/RAS/RAF/MEK: Another function of E-cadherin is through its co-localization with EGFR at cell-cell contact and inhibiting EGFR pathways. Mutation of E-cadherin is associated with ligand-dependent activation of EGFR and downstream effectors through RAS/RAF/MEK pathways and also other pro-tumorigenic pathways such as FAK/c-Src and PI3K/AKT/MTOR pathway thus contributing to enhanced cell proliferation and motility. In addition, E-cad loss is associated with increased nuclear translocation of β-catenin into the nucleus as described earlier. This translocation of β-catenin represses PTEN expression. PTEN is a tumor suppressor and a critical regulator of AKT/MTOR pathway, , – (). E-cad/P-120/Rho/MAPK pathway: The Rho family of GTPases belongs to the RAS superfamily. They act as binary molecular switches and regulate many aspects of intracellular cytoskeleton dynamics, motility and cell polarity, cell proliferation. Normally, when E-cad protein is lost the cells undergo apoptosis through a process called anoikis, a form of programmed cell death occurring after cellular detachment and loss of cell architecture and polarity. Functional analysis of activated RhoA mutations suggests that activated RhoA inhibits anoikis. Other mechanism of RhoA activation occurs indirectly through adhesion-dependent interaction with the p120 protein. Besides having a physiological role in adherens junction as described above, p120 protein () binds E-cadherin and stabilizes adherens junctions and suppresses both RhoA and NF-ĸB pathways. However, upon E-cadherin silencing, this negative regulation of RhoA is lost and p120 promotes cell growth by activating and modulating RhoGTPase and thus activating RAS/RAC/MAPK activity and also through Rho mediated activation of inflammatory NF-ĸB pathways (BCL, IL-6, TNF). Although H. pylori is associated with intestinal type of gastric carcinoma; it may be a confounding factor in diffuse gastric cancer. It is demonstrated that Cag A (cytotoxic-associated gene A), secreted by H. pylori may cause epigenetic silencing of the E-cad gene, thus activate Rho through GRB/SHP-2 and downstream RAF/MEK/ERK pathway, , –, – (). E-cad/snail, slug, twist and Zeb-1pathway :E-cadherin also play an important developmental role in EMT transition by suppression of transcription factors: snail, slug, twist and Zeb-1. These factors are implicated in the differentiation of epithelial cell into mesenchymal cells (EMT). Loss of E-cadherin protein promotes epithelial to mesenchymal cell (EMT) transition and thus loss of cell polarity and activation of motility. Snail, Twist and Zeb-1, previously known to cause E-cadherin repression, were among the transcription factors up-regulated following E-cadherin loss. This loss of cellular architecture leads to a migratory, mesenchymal phenotype important in metastatic disease. Cells lose cytokeratin and E-cad markers and gain other mesenchymal markers such as vimentin and N-cadherin. Loss of E-cad protein could be due to germline mutation as observed in HDGC or due to overexpression of transcription repressor (snail/slug/twist/zeb) factors by advanced carcinomas which downregulates E-cad expression. This phenomenon is also called transcriptional silencing. This leads to invasion and metastases,,, ().
Paper: CDH1 (E-Cadherin) Mutation and Gastric Cancer: Genetics, Molecular Mechanisms and Guidelines for Management. Santosh Shenoy. Cancer Manag Res. 2019;11:10477-10486. PMC6916690, F2
Pathway figure: Signaling pathways and cross talk, regulated by E-cadherin
